Possible Homo sapiens genes, matched automatically to the figure's text: GABPA, NFE2L2, EIF2AK3, ATF6, NFKB1, ERN1, CD36

Caption: Oxidative Stress-related molecular mechanisms involved in NAFLD pathophysiology.In NAFLD, there is an excessive accumulation of lipid droplets in hepatocytes due to (1) FFA overload, caused by increased lipid uptake from diet and/or adipose tissue, (2) Elevated de novo lipogenesis and (3) Impairment of VLDL secretion. Excess FFAs, specifically SFAs, e.g., palmitate, trigger oxidative stress via direct and indirect mechanisms. Organelle dysfunction, such as ER stress and mitochondrial dysfunction, is a hallmark of NAFLD and further contributes to increased ROS production, leading to the activation of antioxidant and anti-inflammatory responses, such as the Nrf2–ARE and NF-kB pathway. When oxidative stress exceeds antioxidant capacity, OxS aggravates NAFLD.
Paper: Modulation of Oxidative Stress-Induced Senescence during Non-Alcoholic Fatty Liver Disease. Johanna Pedroza-Diaz, et al. Antioxidants (Basel). 2022 May;11(5):975. PMC9137746, F1
Pathway figure: Oxidative Stress-Induced Senescence during Non-Alcoholic Fatty Liver Disease
